# drimenol monooxygenase
KEGG ortholog K22691
Symbol: DOX1
EC: 1.14.14.72

[Functional classification]
  KEGG Orthology (KO) > Not Included in Pathway or Brite > Unclassified: metabolism > Enzymes with EC numbers
  Enzymes > 1. Oxidoreductases > 1.14  Acting on paired donors, with incorporation or reduction of molecular oxygen > 1.14.14  With reduced flavin or flavoprotein as one donor, and incorporation of one atom of oxygen into the other donor > 1.14.14.72  drimenol monooxygenase

[References]
  Henquet MGL et al. Identification of a drimenol synthase and drimenol oxidase from Persicaria hydropiper, involved in the biosynthesis of insect deterrent drimanes. Plant J 90:1052-1063 (2017) doi:10.1111/tpj.13527
